References for The ELMOD3 (ELMOD3) Family (TC 9.B.456)
======================================================

Liu, X., J. Wen, X. Liu, A. Chen, S. Li, J. Liu, J. Sun, W. Gong, X. Kang, Z. Feng, C. He, L. Mei, J. Ling, and Y. Feng. (2023). Gene regulation analysis of patient-derived iPSCs and its CRISPR-corrected control provides a new tool for studying perturbations of ELMOD3 c.512A>G mutation during the development of inherited hearing loss. PLoS One 18: e0288640.